Lipid peroxidation
Type: phenotype
Organism: Homo sapiens
Identifier: SIGNOR-PH235

Targets:
Lipid peroxidation (phenotype) up-regulates Ferroptosis (phenotype). PMID 37834426